CDH22 (Homo sapiens): relations recorded in Comparative Toxicogenomics Database
Gene-to-gene relations here were derived automatically, often by joining two papers through a shared chemical. They need not mean that one gene acts on the other.

CDH22 is affected by 8-Br-cAMP [PMID 22079614]; CGP 52608 [PMID 28238834]; N(alpha)-methyl-L-tryptophan [PMID 31054353]; Resveratrol [PMID 23557933]; S-(1,2-dichlorovinyl)-L-cysteine [PMID 35811015]; aflatoxin B1 [PMID 27153756, 30157460]; amosite asbestos [PMID 29626692]; benzo[a]pyrene [PMID 27901495]; bisphenol A [PMID 31601247]; crocidolite asbestos [PMID 29626692]; fulvestrant [PMID 31601247]; lipopolysaccharide [PMID 35811015]; silicon dioxide [PMID 23806026, 34973136]; sodium arsenite [PMID 28589171]; testosterone [PMID 33359661]; troglitazone [PMID 28934090]; valproic acid [PMID 25979313].
CDH22 is in a complex with RORA.